Upregulation of a Steroid Synthesis Pathway in Th2 Cells In Vitro(A) Schematic representation of integrated steroid biosynthesis pathway with abbreviated metabolites (black) and protein factors (blue)
Single-Cell RNA Sequencing Reveals T Helper Cells Synthesizing Steroids De Novo to Contribute to Immune Homeostasis. Bidesh Mahata, et al. Cell Rep. 2014 May 22;7(4):1130-1142. PMC4039991, F1

Upregulation of a Steroid Synthesis Pathway in Th2 Cells In Vitro(A) Schematic representation of integrated steroid biosynthesis pathway with abbreviated metabolites (black) and protein factors (blue). Abbreviations are listed in the supplemental information. The first phase includes cholesterol biosynthesis and cholesterol uptake, the second phase is cholesterol transfer from the cytosol to the mitochondrial matrix, and the final phase includes steroid synthesis. mRNA expression of all the protein factors (blue) are shown as a color-coded map, where “white” indicates low expression and “red” indicates high expression level. FPKM (fragments per kilobase of transcript per million fragments mapped) values for each gene as obtained by RNA sequencing analysis were transformed to the color code (≤3 FPKM value as white and ≥15 FPKM value as maximum red). The comparison of the mRNA expression level between naive Th1 and Th2 cells is shown adjacent to the protein. The left-hand boxes represent color-coded expression levels in naive Th cells, middle is Th1, and right-hand boxes represent Th2 cells.(B) Differential upregulation of Cyp11a1 mRNA. Cyp11a1 mRNA expression levels obtained by RNA-seq were compared in different Th cell types (naive [N], Th1, and Th2). Data presented are averages of two independent repeats. Error bars are SDs from the mean.(C) Differential upregulation of Cyp11a1 protein. Comparison of Cyp11a1 protein expression in naive, Th1, and Th2 by western blotting.

Possible Homo sapiens genes, matched automatically to the figure's text: HMGCS1, NSDHL, HSD17B7, HMGCR, MVK, TM7SF2, DHCR24, PMVK, EBP, MVD, LSS, SC5D, FDPS, SQLE, DHCR7, FDFT1, LDLR, STAR, STARD4, TSPO, CYP11A1, CYP17A1, TBP
